Pathway figure: Chalcones as Promising Antitumor Agents by Targeting the p53 Pathway: An Overview and New Insights in Drug-Likeness
Paper: Chalcones as Promising Antitumor Agents by Targeting the p53 Pathway: An Overview and New Insights in Drug-Likeness. Joana Moreira, et al. Molecules. 2021 Jun;26(12):3737. PMC8233907, F9
Possible Homo sapiens genes, matched automatically to the figure's text: MDM2, FAS, BAX, PTEN, CCND1, CDK1, CDK4, CCNB1, CDC25C
Possible Mus musculus genes, matched automatically to the figure's text: Mdm2, Fas, Bax, Pten, Ccnd1, Cdk1, Cdk4, Ccnb1, Cdc25c

Caption: Interference of chalcones with p53 pathway. Chalcones are able to induce changes in the expression levels of several players, ultimately resulting in apoptosis and/or cell cycle arrest. These players can be direct targets of p53 (represented in blue) or indirect targets (represented in black).
